Text mining of the figure suggests these Homo sapiens genes: AFP, RARA, RARB, RARG, BCL2

Caption: Schematic model of the possible role of cytoplasmic AFP in RAR‐mediated expression of Bcl‐2
Paper: Alpha‐fetoprotein accelerates the progression of hepatocellular carcinoma by promoting Bcl‐2 gene expression through an RA‐RAR signalling pathway. Chao Zhang, et al. J Cell Mol Med. 2020 Dec;24(23):13804-13812. PMC7753843, Figure 6
Pathway figure: Possible role of cytoplasmic AFP in RAR‐mediated expression of Bcl‐2
